Pathway: riboflavin biosynthesis
Organism: Nitratidesulfovibrio vulgaris (strain DP4) (Desulfovibrio vulgaris)

Class: Cofactor biosynthesis

Sub-pathway: 2-hydroxy-3-oxobutyl phosphate from D-ribulose 5-phosphate
Step 1 of 1: 3,4-dihydroxy-2-butanone 4-phosphate synthase, gene ribB (Dvul_1381), UniProt A1VD83, EC 4.1.99.12
  D-ribulose 5-phosphate = (2S)-2-hydroxy-3-oxobutyl phosphate + formate + H(+) [RHEA:18457]
  Cofactors: Mg(2+), Mn(2+)
  Evidence for the pathway: by sequence model

Sub-pathway: riboflavin from 2-hydroxy-3-oxobutyl phosphate and 5-amino-6-(D-ribitylamino)uracil
Step 1 of 2: 6,7-dimethyl-8-ribityllumazine synthase, gene ribH (Dvul_1859), UniProt A1VEL0, EC 2.5.1.78
  (2S)-2-hydroxy-3-oxobutyl phosphate + 5-amino-6-(D-ribitylamino)uracil = 6,7-dimethyl-8-(1-D-ribityl)lumazine + phosphate + 2 H2O + H(+) [RHEA:26152]
  Function: Catalyzes the formation of 6,7-dimethyl-8-ribityllumazine by condensation of 5-amino-6-(D-ribitylamino)uracil with 3,4-dihydroxy-2-butanone 4-phosphate. This is the penultimate step in the biosynthesis of riboflavin.
  Evidence for the pathway: by sequence model
